Candidate Homo sapiens genes, from OCR of the figure and alias matching: GRIA2, LHB, MIR326, DRD2, YES1, MIR140, FLNB, MIR122, FST, GYS1, LAMC1, ORC2, DUSP4, ALDH2, PPP2R2C, PDK1, HOPX, HOMER1, LAMC2, PPP2R3A, ERBB4, GNG5, MIR590, WAPL, IGF1R, CCND2, E2F2

Caption: Exploration of the potential mechanisms of aqueous extract of xylem in the root of Polygala tenuifolia (PTX) (PTXE)-induced central nervous system- and cardiovascular system-related symptoms. (A) During myocardial injury, microRNA-122 (miR-122) is upregulated and miR-140 is downregulated. They respectively inhibit the expression of dual specificity phosphatase 4 (DUSP4), laminin subunit gamma 1 (LAMC1), glycogen synthase 1 (GYS1), and filamin B (FLNB), and promote the expression of YES proto-oncogene 1 (YES1), protein phosphatase 2 regulatory subunit B'epsilon (PPP2R5E), and Rho GTPase activating protein 5 (ARHGAP5), thereby inhibiting cell metabolism, actin polymerization, and cell survival, promoting mitochondrial apoptosis, and inducing myocardial injury. The specific manifestations include myocardial cell damage, elevated serum creatine kinase, and an elevated ST segment in the electrocardiogram. During the cardiac repair phase, miR-28, miR-326, miR-184, miR-122, and lethal-7c (let-7c) are downregulated, while miR-590 is upregulated, which regulates their target genes and induces cardiac repair through multiple pathways. The core pathway is phosphatidylinositol 3-kinase (PI3K)-protein kinase B (AKT) which promotes cell survival, cell metabolism, cell proliferation, and DNA repair by enhancing the expression of proteins that activate this pathway and/or reducing the expression of proteins that inhibit it. (B) Upregulation of miR-590 inhibits the expression of glutamate ionotropic receptor alpha-amino-3-hydroxy-5-methyl-4-isoxazolepropionic acid (AMPA) type subunit 2 (GRIA2), partially attenuating the antidepressant effect. Downregulation of miR-326 promotes the expression of dopamine D2 receptor (DRD2), exerting an antidepressant effect. (C) PTXE can induce depressive- and anxiety-like mood changes in rats. Administration of 2-amino-5-phosphonopentanoic acid (AP5) via lateral habenula (LHb) cannula injection can counteract the depressive-like mood changes induced by PTXE. This figure was created using Figdraw. CLIC5: chloride intracellular channel 5; PPP2R2C: protein phosphatase 2 regulatory subunit Bgamma; HOPX: homeodomain-only protein homeobox; HOMER1: homer scaffold protein 1; PPP2R3A: protein phosphatase 2 regulatory subunit B″alpha; FBXO28: f-box protein 28; WAPL: wings apart-like protein homolog; ORC2: origin recognition complex subunit 2; ALDH2: aldehyde dehydrogenase 2; PDK1: 3-phosphoinositide-dependent protein kinase 1; LAMC2: laminin subunit gamma 2; ERBB4: erb-B2 receptor tyrosine kinase 4; GNG5: G protein subunit gamma 5; F1R: insulin like growth factor 1 receptor; CCND2: cyclin D2; E2F2: E2F transcription factor 2; Glu: glutamate; NMDAR: N-methyl-D-aspartic acid receptor; VTA: ventral tegmental area; DRN: dorsal raphe nucleus; PFC: prefrontal cortex; LHb: lateral habenula; SPT: sucrose preference test; FST: forced swim test; OFT: open field test; EPM: elevated plus-maze test; CK: creatine kinase
Paper: Unveiling the ‘Eating Poison’ of Polygala tenuifolia xylem: Mood changes and myocardial injury. Fusheng Zhang, et al. J Pharm Anal. 2026 May;16(5). PMC13217855, F5
Pathway figure: Exploration of the potential mechanisms of aqueous extract of xylem in the root of Polygala tenuifolia (PTX) (PTXE)-induced central nervous system- and cardiovascular system-related symptoms
